# L-lysine cyclodeaminase
KEGG ortholog K20500
Symbol: rapL
EC: 4.3.1.28

[Functional classification]
KEGG Orthology (KO) > Not Included in Pathway or Brite > Unclassified: metabolism > Enzymes with EC numbers
Enzymes > 4. Lyases > 4.3  Carbon-nitrogen lyases > 4.3.1  Ammonia-lyases > 4.3.1.28  L-lysine cyclodeaminase

[Cross-references]
COG: COG2423

[References]
Gatto GJ Jr et al. Biosynthesis of pipecolic acid by RapL, a lysine cyclodeaminase encoded in the rapamycin gene cluster. J Am Chem Soc 128:3838-47 (2006) PMID:16536560
